LINC00869 (Homo sapiens): relations recorded in Comparative Toxicogenomics Database
Gene-to-gene relations here were derived automatically, often by joining two papers through a shared chemical. They need not mean that one gene acts on the other.

LINC00869 has its expression controlled by TP53 [PMID 19946333].
LINC00869 is affected by acrylamide [PMID 32763439]; benzene [PMID 15929907]; cisplatin [PMID 27392435]; doxorubicin [PMID 29803840].